Organism: Enterococcus faecalis (strain ATCC 700802 / V583)

Member: Fructose-1,6-bisphosphatase class 3, gene fbp (EF_1503), UniProt Q834X4, EC 3.1.3.11
  beta-D-fructose 1,6-bisphosphate + H2O = beta-D-fructose 6-phosphate + phosphate [RHEA:11064]
  Cofactors: Mn(2+)
  Evidence for the pathway: by sequence model
Member: Glucose-6-phosphate isomerase, gene pgi (EF_1416), UniProt Q835G1, EC 5.3.1.9
  alpha-D-glucose 6-phosphate = beta-D-fructose 6-phosphate [RHEA:11816]
  Location: Cytoplasm
  Function: Catalyzes the reversible isomerization of glucose-6-phosphate to fructose-6-phosphate.
  Evidence for the pathway: by sequence model
Member: Triosephosphate isomerase, gene tpiA (EF_1962), UniProt Q833J0, EC 5.3.1.1
  D-glyceraldehyde 3-phosphate = dihydroxyacetone phosphate [RHEA:18585]
  Location: Cytoplasm
  Function: Involved in the gluconeogenesis. Catalyzes stereospecifically the conversion of dihydroxyacetone phosphate (DHAP) to D-glyceraldehyde-3-phosphate (G3P).
  Evidence for the pathway: by sequence model

Pathway: gluconeogenesis (carbohydrate biosynthesis) in Enterococcus faecalis (strain ATCC 700802 / V583).
